Relations of Homo sapiens ST7-OT3 in Comparative Toxicogenomics Database, through Pathway Commons

ST7-OT3 is affected by aflatoxin B1 [PMID 27153756].